Metabolic reconstruction of candidate phylum LCP-89 as predicted by collectively analyzing 3 SAGs and 1 MAG belonging to the phylum
Genomic Characterization of Candidate Division LCP-89 Reveals an Atypical Cell Wall Structure, Microcompartment Production, and Dual Respiratory and Fermentative Capacities. Noha H. Youssef, et al. Appl Environ Microbiol. 2019 May 15;85(10):e00110-19. PMC6498177, F4

Metabolic reconstruction of candidate phylum LCP-89 as predicted by collectively analyzing 3 SAGs and 1 MAG belonging to the phylum. All possible substrates potentially supporting growth are shown in blue, while predicted final products are shown in purple. The inner membrane is depicted as a phospholipid bilayer interrupted by membrane proteins color coded as follows: components of the predicted respiratory chain are shown in green, the ATPase complex is shown in red, transporters of the phosphotransferase system are shown in orange, ABC transporters are shown in brown, and secondary transporters are shown in gray. The bacterial microcompartment (BMC) is depicted by an octahedral structure showing all reactions predicted to occur inside the BMC. α-KG, α-ketoglutarate; Amt, ammonium channel transporter; Asp, aspartic acid; DHAP, dihydroxyacetone phosphate; E-I, enzyme I of the PTS; E-IIA-C, subunits A, B, and C of enzyme II of the PTS; Fru, fructose; Fru-1,6-PP, fructose-1,6-bisphosphate; Fum, fumarate; GAP, glyceraldehyde-3-phosphate; GluC, glucose; l-Ald, lactaldehyde; Man, mannose; NrfAH, cytochrome c nitrite reductase (NH3 forming) [EC 1.7.2.2]; OAA, oxaloacetate; P, permeases of the ABC transporter; 1,2-PD, 1,2-propanediol; P-ald, propionaldehyde; Prop-CoA, propionyl-coenzyme A; Pyr, pyruvate; PPP, pentose phosphate pathway; Q, quinone; Rha, rhamnose; SBP, substrate binding protein of the ABC transporter; Succ, succinate; SDH, succinate dehydrogenase; TCA, tricarboxylic acid cycle; Xyl, xylose; Xylu, xylulose.
